MNXR166404: phycoerythrobilin synthase

Reaction: 2 reduced 2[4Fe-4S]-[ferredoxin] (MNXM1089883) + biliverdin IXalpha (MNXM416) = 2 oxidized 2[4Fe-4S]-[ferredoxin] (MNXM1089884) + (3Z)-phycoerythrobilin (MNXM733863)
Not balanced or not checked.
Compounds:
- reduced 2[4Fe-4S]-[ferredoxin] (MNXM1089883; rheaG:10002)
- biliverdin IXalpha (MNXM416; chebi:57991), C33H32N4O6, charge -2, SMILES C=CC1=C(C)/C(=C/C2=N/C(=C\C3=C(CCC(=O)[O-])C(C)=C(/C=C4\NC(=O)C(C)=C4C=C)N3)C(CCC(=O)[O-])=C2C)NC1=O
- oxidized 2[4Fe-4S]-[ferredoxin] (MNXM1089884; rheaG:10004)
- (3Z)-phycoerythrobilin (MNXM733863; chebi:57438), C33H36N4O6, charge -2, SMILES C=CC1=C(C)C(CC2=C(C)C(CCC(=O)[O-])=C(/C=C3\N=C(/C=C4\NC(=O)C(C)\C4=C\C)C(C)=C3CCC(=O)[O-])N2)NC1=O
EC numbers: 1.3.7.6 (phycoerythrobilin synthase)

The same reaction in each source database:
- Rhea 25359: (3Z)-phycoerythrobilin + 2 oxidized 2[4Fe-4S]-[ferredoxin] = biliverdin IXalpha + 2 reduced 2[4Fe-4S]-[ferredoxin] + 4 H(+)
